Hspa1l (MGI:MGI:96231)
GO-CAM causal activity model. Organism: Mus musculus.

Annotated activities:
- Hspa1l acts causally upstream of or within binding of sperm to zona pellucida [direct assay: PMID 21880732]
Other statements:
- Hspa1l (located in cell body (part of sperm)) [direct assay: PMID 21880732]
- Hspa1l (part of zona pellucida receptor complex) [direct assay: PMID 21880732]